Automatic matches of the figure's words to Homo sapiens gene names (unchecked): HK1, GPI, ALDOA, GAPDH, PGM2, ENO4, ENO1, PKM, LDHA, OGDH

Caption: Neospora caninuminfection induced significant changes of metabolic profiles in caprine EECs. Schematic representations of altered metabolic pathways are shown. Red, up-regulation; blue, down-regulation
Paper: Neospora caninum hijacks host PFKFB3-driven glycolysis to facilitate intracellular propagation of parasites. De-Liang Tao, et al. Vet Res. 2025 Apr 30;56(NA). PMC12042381, F1
Pathway figure: Neospora caninuminfection induced significant changes of metabolic profiles in caprine EECs
